MNXR171855: reaction in the MetaNetX namespace

Reaction: 4 norrubrofusarin (MNXM64955) + O2 (MNXM735438) = 2 ustilaginoidin A (MNXM748133) + 2 H2O (WATER)
Mass and charge balanced.

The same reaction in each source database:
- Rhea 62688: 4 norrubrofusarin + O2 = 2 ustilaginoidin A + 2 H2O
